One subsystem of STM_v1_0, a genome-scale metabolic model of Salmonella enterica subsp. enterica serovar Typhimurium str. LT2: 11 reactions and 26 genes.

1. Fumarate reductase
   Fumarate + Menaquinol 8 -> Menaquinone 8 + Succinate  (cytosol)
   Genes: frdD and frdC and frdB and frdA

2. Succinyl-CoA synthetase (ADP-forming), EC 6.2.1.5
   ATP + Coenzyme A + Succinate <-> ADP + Phosphate + Succinyl-CoA  (cytosol)
   Genes: sucC and sucD

3. Fumarate reductase, EC 1.3.99.1
   2-Demethylmenaquinol 8 + Fumarate -> 2-Demethylmenaquinone 8 + Succinate  (cytosol)
   Genes: frdD and frdC and frdB and frdA

4. Fumarase, EC 4.2.1.2
   Fumarate + H2O <-> L-Malate  (cytosol)
   Genes: fumA or fumB or fumC or (STM0761 and STM0762)

5. Malate dehydrogenase, EC 1.1.1.37, 1.1.1.299
   L-Malate + Nicotinamide adenine dinucleotide <-> H+ + Nicotinamide adenine dinucleotide - reduced + Oxaloacetate  (cytosol)
   Genes: mdh

6. Citrate synthase, EC 2.3.3.16, 2.3.3.1, 2.3.3.3
   Acetyl-CoA + H2O + Oxaloacetate -> Citrate + Coenzyme A + H+  (cytosol)
   Genes: gltA

7. Aconitase (half-reaction A, Citrate hydro-lyase), EC 4.2.1.3
   Citrate <-> Cis-Aconitate + H2O  (cytosol)
   Genes: acnB or acnA

8. Aconitase (half-reaction B, Isocitrate hydro-lyase), EC 4.2.1.3
   Cis-Aconitate + H2O <-> Isocitrate  (cytosol)
   Genes: acnB or acnA

9. Isocitrate dehydrogenase (NADP), EC 1.1.1.42
   Isocitrate + Nicotinamide adenine dinucleotide phosphate <-> 2-Oxoglutarate + CO2 + Nicotinamide adenine dinucleotide phosphate - reduced  (cytosol)
   Genes: icdA

10. 2-Oxogluterate dehydrogenase, EC 1.2.1.52, 2.3.1.61, 1.8.1.4, 1.2.4.2
   2-Oxoglutarate + Coenzyme A + Nicotinamide adenine dinucleotide -> CO2 + Nicotinamide adenine dinucleotide - reduced + Succinyl-CoA  (cytosol)
   Genes: lpdA and sucA and sucB

11. Citrate lyase, EC 4.1.3.6
   Citrate -> Acetate + Oxaloacetate  (cytosol)
   Genes: ((citF and citE and citD) or (citD2 and citE2 and citF2)) and citX

Genes: acnB, acnA, lpdA, sucA, sucB, citF, citE, citD, citD2, citE2, citF2, citX, gltA, frdD, frdC, frdB, frdA, fumA, fumB, fumC, STM0761, STM0762, icdA, mdh, sucC, sucD

Subsystem: Citric Acid Cycle